Reaction: Isopentenyl diphosphate + trans,trans,cis-Geranylgeranyl diphosphate <-> Diphosphate + Dehydrodolichol diphosphate (SABIO-RK)